MNXR117243: reaction in the MetaNetX namespace

Reaction: a perthiol + a [Rhd protein]-L-cysteine = a [Rhd protein] persulfide + a thiol
Not balanced or not checked.
EC numbers: 2.8.1

The same reaction in each source database:
- MetaCyc RXN-11941: a perthiol + a [Rhd protein]-L-cysteine => a thiol + a [Rhd protein] persulfide
